Organism: Homo sapiens
Cofactors: Heme
EC: 1.14.14.1

Function
Cytochromes P450 are a group of heme-thiolate monooxygenases. In liver microsomes, this enzyme is involved in an NADPH-dependent electron transport pathway. It oxidizes a variety of structurally unrelated compounds, including steroids, fatty acids, and xenobiotics.

Reactions catalysed
Etoposide + Oxygen + NADH => Etoposide catechol + Water + Formaldehyde + NAD
Tamoxifen + Oxygen + NADPH + Hydrogen Ion => N-Desmethyltamoxifen + Water + Formaldehyde + NADP
4-Hydroxytamoxifen + Oxygen + NADPH + Hydrogen Ion => Endoxifen + Water + Formaldehyde + NADP
Teniposide + Oxygen + NADH => Teniposide catechol derivative + Formaldehyde + NAD + Water
2-Oxoclopidogrel => Active Metabolite of Clopidogrel
Cyclophosphamide + Oxygen + Water => Chloroacetaldehyde + 3-Dechloroethylifosfamide + Hydrogen peroxide
4-Hydroxycyclophosphamide + NAD => 4-Ketocyclophosphamide + NADH
Ifosfamide + Oxygen + NADPH + Hydrogen Ion => 4-Hydroxyifosfamide + Water + NADP
Ifosfamide + Oxygen + Water => Chloroacetaldehyde + 3-Dechloroethylifosfamide + 2-Dechloroethylifosfamide + Hydrogen peroxide
Carbamazepine + Oxygen + NADH + Hydrogen Ion => Carbamazepine-10,11-epoxide + Water + NAD
3-Hydroxycarbamazepine + Oxygen + NADPH + Hydrogen Ion => 2,3-Dihydroxycarbamazepine + Water + NADP
Etoposide => Pyrocatechol
Nevirapine + Oxygen + NADPH + Hydrogen Ion => 12-Hydroxynevirapine + Water + NADP
Nevirapine + Oxygen + NADPH + Hydrogen Ion => 2-Hydroxynevirapine + Water + NADP
Mycophenolic acid + Oxygen + NADH => 6-O-Desmethyl-mycophenolic acid + Formaldehyde + NAD + Water
Artemether + Oxygen + NADH => Dihydroartemisinin (DHA) + Formaldehyde + NAD + Water
Fluoxetine + Oxygen + NADH => Norfluoxetine + Water + Formaldehyde + NAD
Irinotecan => NPC
Hydroxyphenytoin + Oxygen + NADPH + Hydrogen Ion => Phenytoin catechol + Water + NADP
Estradiol + Hydrogen Ion + Oxygen + NADPH => NADP + Water + Estriol
Estrone + Hydrogen Ion + Oxygen + NADPH => NADP + Water + 16a-Hydroxyestrone
Cilostazol => 4-cis-Hydroxy cilostazol

Enzyme or complex: Cytochrome P450 3A5 (CYP3A5, UniProt P20815)